Proposed distribution of central metabolic pathways in Euglena
Euglena Central Metabolic Pathways and Their Subcellular Locations. Sahutchai Inwongwan, et al. Metabolites. 2019 Jun;9(6):115. PMC6630311, F2

Proposed distribution of central metabolic pathways in Euglena. Abbreviations: oxPPP—oxidative pentose phosphate pathway; Non-oxPPP—non-oxidative pentose phosphate pathway.
